GDP-L-colitose (cpd25667) in ModelSEED biochemistry

formula C16H23N5O14P2, charge -2, mass 573.0; SMILES C[C@@H]1O[C@H](OP(=O)([O-])OP(=O)([O-])OC[C@H]2O[C@@H](n3cnc4c(=O)[nH]c(N)nc43)[C@H](O)[C@@H]2O)[C@@H](O)C[C@@H]1O; InChIKey GRUFZTGABLSDFG-CQDAXFISSA-L

Synonyms: GDP-beta-L-colitose; GDP-beta-colitose; guanosine 5'-[3-(3,6-dideoxy-beta-L-xylo-hexopyranosyl) diphosphate]

KEGG C20613; MetaCyc CPD-9391; ChEBI 73932

Formed in:
- H+ + GDP-4-dehydro-3,6-dideoxymannose + NADH-P-OR-NOP <=> GDP-L-colitose + NAD-P-OR-NOP (rxn25265, EC 1.1.1.356)
- NADPH + H+ + GDP-4-dehydro-3,6-dideoxymannose <=> NADP + GDP-L-colitose (rxn37384)
- NADH + H+ + GDP-4-dehydro-3,6-dideoxymannose <=> NAD + GDP-L-colitose (rxn37385, EC 1.1.1.356)
- GDP + alpha-L-colitosyl-[1->2]-beta-D-galactosyl-[1->3]-N-acetyl-beta-D-glucosaminyl-[1->3]-alpha-D-galactosyl-[1->3]-N-acetyl-D-galactosamine => GDP-L-colitose + beta-D-galactosyl-[1->3]-N-acetyl-beta-D-glucosaminyl-[1->3]-alpha-D-galactosyl-[1->3]-N-acetyl-D-galactosamine (rxn41117, EC 2.4.1.341)
- GDP + alpha-colitosyl-(1->2)-beta-D-galactosyl-(1->3)-N-acetyl-D-glucosamine => Lacto-N-biose + GDP-L-colitose (rxn47384)
Consumed in:
- Lacto-N-biose + GDP-L-colitose <=> GDP + H+ + alpha-L-colitosyl-(1->2)-beta-D-galactosyl-(1->3)-N-acetyl-D-glucosamine (rxn52805)
- GDP-L-colitose + alpha-D-Col-(1->3)-alpha-D-Glc-(1->4)-alpha-D-Gal-(1->3)-alpha-D-GlcNAc-PP-Und <=> GDP + H+ + alpha-D-Col-(1->3)-[alpha-D-Col-(1->6)-]-alpha-D-Glc-(1->4)-alpha-D-Gal-(1->3)-alpha-D-GlcNAc-PP-Und (rxn57763)
- GDP-L-colitose + beta-D-galactosyl-[1->3]-N-acetyl-beta-D-glucosaminyl-[1->3]-alpha-D-galactosyl-[1->3]-N-acetyl-D-galactosamine <=> GDP + H+ + alpha-L-Col-(1->2)-beta-D-Gal-(1->3)-beta-D-GlcNAc-(1->3)-alpha-D-Gal-(1->3)-GalNAc-PP-Und (rxn59103)
- GDP-L-colitose + beta-D-Gal-(1->3)-beta-D-GlcNAc-(1->3)-alpha-D-Gal-(1->3)-alpha-D-GlcNAc-PP-undecaprenol <=> GDP + H+ + alpha-D-Col-(1->2)-beta-D-Gal-(1->3)-beta-D-GlcNAc-(1->3)-alpha-D-Gal-(1->3)-alpha-D-GlcNAc-PP-undecaprenol (rxn59940)
- GDP-L-colitose + alpha-D-Glc-(1->4)-alpha-D-Gal-(1->3)-alpha-D-GlcNAc-diphospho-ditrans,octacis-undecaprenol <=> GDP + H+ + alpha-D-Col-(1->3)-alpha-D-Glc-(1->4)-alpha-D-Gal-(1->3)-alpha-D-GlcNAc-PP-Und (rxn60414)